Organism: Escherichia coli str. K-12 substr. MG1655
Source: CollecTF

Activated targets (5):
- gcd (b0124), quinoprotein glucose dehydrogenase: site TTGCTACTAAAATATTAATGA at NC_000913.3:141245-141265, ChIP-chip, ChIP-PCR, DNA-array expression analysis, Motif-discovery, PSSM site search, PMID 24146625
- ybdJ (b0580), DUF1158 domain-containing protein YbdJ: site TTGTTAAATGTAAGTTAAAAC at NC_000913.3:606204-606224, ChIP-chip, ChIP-PCR, DNA-array expression analysis, Motif-discovery, PSSM site search, PMID 24146625
- hyaA (b0972), hydrogenase 1 small subunit: site TTGTTAATAAAGCGTAGTGAA at NC_000913.3:1031966-1031986, ChIP-chip, ChIP-PCR, DNA-array expression analysis, Motif-discovery, PSSM site search, PMID 24146625
- oppA (b1243), oligopeptide ABC transporter periplasmic binding protein: site TTGTTAAATTATTGTGCATTT at NC_000913.3:1300709-1300729, ChIP-chip, ChIP-PCR, DNA-array expression analysis, Motif-discovery, PSSM site search, PMID 24146625; site ATTTTGCAAAATTGTTAAGCA at NC_000913.3:1300855-1300875, ChIP-chip, ChIP-PCR, DNA-array expression analysis, Motif-discovery, PSSM site search, PMID 24146625
- feoA (b3408), Fe(2(+)) transport protein A: site TTGTTAATGAAATGATAAATA at NC_000913.3:3539866-3539886, ChIP-chip, ChIP-PCR, DNA-array expression analysis, Motif-discovery, PSSM site search, PMID 24146625

Repressed targets (19):
- pdhR (b0113), DNA-binding transcriptional dual regulator PdhR: site TAGTTTAATAATCGTTAAAAA at NC_000913.3:121868-121888, ChIP-chip, ChIP-PCR, DNA-array expression analysis, Motif-discovery, PSSM site search, PMID 24146625; site AGGTGAATACTTTGTTACTTT at NC_000913.3:122007-122027, ChIP-chip, ChIP-PCR, DNA-array expression analysis, Motif-discovery, PSSM site search, PMID 24146625
- ybaY (b0453), PF09619 family lipoprotein YbaY: site ACGTTACTATTTTGTTAACCA at NC_000913.3:475304-475324, ChIP-chip, ChIP-PCR, DNA-array expression analysis, Motif-discovery, PSSM site search, PMID 24146625
- bssR (b0836), regulator of biofilm formation: site TTGTTAATTCGGCGTGAAGAA at NC_000913.3:878148-878168, ChIP-chip, ChIP-PCR, DNA-array expression analysis, Motif-discovery, PSSM site search, PMID 24146625
- csgB (b1041), curlin, minor subunit: site TTGTTAACGCTGCGTTACGAT at NC_000913.3:1103856-1103876, ChIP-chip, ChIP-PCR, DNA-array expression analysis, Motif-discovery, PSSM site search, PMID 24146625
- ompW (b1256), outer membrane protein W: site TGGTTATAAAAACGTGACGAA at NC_000913.3:1313983-1314003, ChIP-chip, ChIP-PCR, DNA-array expression analysis, Motif-discovery, PSSM site search, PMID 24146625
- ynaJ (b1332), DUF2534 domain-containing protein YnaJ: site TTGTTACCTAAACGTAACAAT at NC_000913.3:1397317-1397337, ChIP-chip, ChIP-PCR, DNA-array expression analysis, Motif-discovery, PSSM site search, PMID 24146625
- msrB (b1778), methionine sulfoxide reductase B: site GTGTTAATGTTTTGTTAGAAT at NC_000913.3:1862472-1862492, ChIP-chip, ChIP-PCR, DNA-array expression analysis, Motif-discovery, PSSM site search, PMID 24146625
- mglB (b2150), D-galactose/methyl-galactoside ABC transporter periplasmic binding protein: site TTGTTAAGATACTGTGAAATC at NC_000913.3:2240588-2240608, ChIP-chip, ChIP-PCR, DNA-array expression analysis, Motif-discovery, PSSM site search, PMID 24146625
- fadI (b2342), 3-ketoacyl-CoA thiolase FadI: site ATGTAAAAAAATGGTTAAGAC at NC_000913.3:2460517-2460537, ChIP-chip, ChIP-PCR, DNA-array expression analysis, Motif-discovery, PSSM site search, PMID 24146625
- ndk (b2518), nucleoside diphosphate kinase: site ATTTTAAAAAAATGTTACCTT at NC_000913.3:2644956-2644976, ChIP-chip, ChIP-PCR, DNA-array expression analysis, Motif-discovery, PSSM site search, PMID 24146625
- fadH (b3081), 2,4-dienoyl-CoA reductase: site ATGTAAAATAATTGTTATGTG at NC_000913.3:3231631-3231651, ChIP-chip, ChIP-PCR, DNA-array expression analysis, Motif-discovery, PSSM site search, PMID 24146625
- yhjE (b3523), putative transporter YhjE: site AGGTTAAATAAAAGTTACCAA at NC_000913.3:3674581-3674601, ChIP-chip, ChIP-PCR, DNA-array expression analysis, Motif-discovery, PSSM site search, PMID 24146625
- dctA (b3528), C4 dicarboxylate/orotate:H(+) symporter: site TTGAAACAAAAAGGTTAAAAA at NC_000913.3:3683550-3683570, ChIP-chip, ChIP-PCR, DNA-array expression analysis, DNAse footprinting, Motif-discovery, PSSM site search, PMID 24146625
- nepI (b3662), purine ribonucleoside exporter: site AAGTTGCAAAAACGTTAAATG at NC_000913.3:3841802-3841822, ChIP-chip, ChIP-PCR, DNA-array expression analysis, Motif-discovery, PSSM site search, PMID 24146625
- rsd (b3995), regulator of sigma D: site ATGTAAAAACCATGTTAAACA at NC_000913.3:4196852-4196872, ChIP-chip, ChIP-PCR, DNA-array expression analysis, Motif-discovery, PSSM site search, PMID 24146625
- yjiR (b4340), fused putative DNA-binding transcriptional regulator/putative aminotransferase YjiR: site ATGTTAAATAAAAGTAATATT at NC_000913.3:4571665-4571685, ChIP-chip, ChIP-PCR, DNA-array expression analysis, Motif-discovery, PSSM site search, PMID 24146625
- nudE (b3397), ADP-sugar diphosphatase NudE: site AAGTTACATAAATGTAAATAA at NC_000913.3:3526223-3526243, ChIP-chip, ChIP-PCR, DNA-array expression analysis, Motif-discovery, PSSM site search, PMID 24146625
- ylaC (b0458), putative inner membrane protein: site TAATTAAAAAATTGTAATCGG at NC_000913.3:479363-479383, ChIP-chip, ChIP-PCR, DNA-array expression analysis, Motif-discovery, PSSM site search, PMID 24146625
- cstA (b0598), pyruvate transporter CstA: site AAGTTAAATATTGGTTTCAAC at NC_000913.3:629779-629799, ChIP-chip, ChIP-PCR, DNA-array expression analysis, Motif-discovery, PSSM site search, PMID 24146625

Targets with no stated sign (30):
- intF (b0281), putative phage integrase: site ATGTTAATGCATTTTTAACTA at NC_000913.3:297185-297205, ChIP-chip, ChIP-PCR, DNA-array expression analysis, Motif-discovery, PSSM site search, PMID 24146625
- yceJ (b1057), putative cytochrome b561 YceJ: site TTGTTATTTTTGTGTTGCAAT at NC_000913.3:1119101-1119121, ChIP-chip, ChIP-PCR, DNA-array expression analysis, Motif-discovery, PSSM site search, PMID 24146625
- ymgJ (b4594), uncharacterized protein YmgJ: site CTGTTAACGCAATGTTGTAAA at NC_000913.3:1223200-1223220, ChIP-chip, ChIP-PCR, DNA-array expression analysis, Motif-discovery, PSSM site search, PMID 24146625
- paaZ (b1387), fused 3-oxo-5,6-dehydrosuberyl-CoA semialdehyde dehydrogenase and oxepin-CoA hydrolase: site TAGTTAACATTTCGTTAAAAG at NC_000913.3:1453712-1453732, ChIP-chip, ChIP-PCR, DNA-array expression analysis, Motif-discovery, PSSM site search, PMID 24146625
- rstA (b1608), DNA-binding transcriptional regulator RstA: site TTGTTATGGAAGTGTTAAGGT at NC_000913.3:1682037-1682057, ChIP-chip, ChIP-PCR, DNA-array expression analysis, Motif-discovery, PSSM site search, PMID 24146625
- azuC (b4663), small regulatory membrane protein AzuC: site ATGTTATAAAAATGATAATCA at NC_000913.3:1988072-1988092, ChIP-chip, ChIP-PCR, DNA-array expression analysis, Motif-discovery, PSSM site search, PMID 24146625
- yohO (b4542), UPF0387 family protein YohO: site TTGTTAACGAATCATTAAATG at NC_000913.3:2215591-2215611, ChIP-chip, ChIP-PCR, DNA-array expression analysis, Motif-discovery, PSSM site search, PMID 24146625
- nupC (b2393), nucleoside:H(+) symporter NupC: site TTGTTATCGAAGTGTTACTGG at NC_000913.3:2513151-2513171, ChIP-chip, ChIP-PCR, DNA-array expression analysis, Motif-discovery, PSSM site search, PMID 24146625
- ptsH (b2415), phosphocarrier protein HPr: site TTGTTAAAAATGCGTAAAAAA at NC_000913.3:2533388-2533408, ChIP-chip, ChIP-PCR, DNA-array expression analysis, Motif-discovery, PSSM site search, PMID 24146625
- glaH (b2659), glutarate dioxygenase GlaH: site ATGTTACTAATTTGTTGCTTT at NC_000913.3:2788838-2788858, ChIP-chip, ChIP-PCR, DNA-array expression analysis, Motif-discovery, PSSM site search, PMID 24146625
- ygbE (b2749), DUF3561 domain-containing inner membrane protein YgbE: site TTGTTAGTGTAATGTTATGGC at NC_000913.3:2873307-2873327, ChIP-chip, ChIP-PCR, DNA-array expression analysis, Motif-discovery, PSSM site search, PMID 24146625
- gadE (b3512), DNA-binding transcriptional activator GadE: site TTGTTATCAGCTTGTAAATAG at NC_000913.3:3658148-3658168, ChIP-chip, ChIP-PCR, DNA-array expression analysis, Motif-discovery, PSSM site search, PMID 24146625
- yhjX (b3547), putative transporter YhjX: site TTGTTATTTAATGGTTTCAAT at NC_000913.3:3712202-3712222, ChIP-chip, ChIP-PCR, DNA-array expression analysis, Motif-discovery, PSSM site search, PMID 24146625
- cspA (b3556), cold shock protein CspA: site ATGAAAAATAATTGTTGCATC at NC_000913.3:3719839-3719859, ChIP-chip, ChIP-PCR, DNA-array expression analysis, Motif-discovery, PSSM site search, PMID 24146625
- atpI (b3739), ATP synthase accessory factor AtpI: site CTGTTAAAACATTATTAAAAA at NC_000913.3:3922834-3922854, ChIP-chip, ChIP-PCR, DNA-array expression analysis, Motif-discovery, PSSM site search, PMID 24146625
- yigG (b3818), inner membrane protein YigG: site ATGTAAAATTTATGTTACGTA at NC_000913.3:4003184-4003204, ChIP-chip, ChIP-PCR, DNA-array expression analysis, Motif-discovery, PSSM site search, PMID 24146625
- thiC (b3994), phosphomethylpyrimidine synthase: site ATGTAAATTACGCGTTAACAG at NC_000913.3:4196303-4196323, ChIP-chip, ChIP-PCR, DNA-array expression analysis, Motif-discovery, PSSM site search, PMID 24146625
- ubiC (b4039), chorismate lyase: site TTGTTGCGTTTTTGTTGCGTA at NC_000913.3:4252401-4252421, ChIP-chip, ChIP-PCR, DNA-array expression analysis, Motif-discovery, PSSM site search, PMID 24146625
- cadB (b4132), lysine:cadaverine antiporter: site TGGTTAAATTTATGTAATAAA at NC_000913.3:4360276-4360296, ChIP-chip, ChIP-PCR, DNA-array expression analysis, Motif-discovery, PSSM site search, PMID 24146625
- cycA (b4208), D-serine/alanine/glycine:H(+)symporter: site ATGTTAATTTTATGTTTAAAG at NC_000913.3:4429708-4429728, ChIP-chip, ChIP-PCR, DNA-array expression analysis, Motif-discovery, PSSM site search, PMID 24146625
- ompT (b0565), omptin family outer membrane protease OmpT: site CTGTTTATATTTTGTTTAGTA at NC_000913.3:585716-585736, ChIP-chip, ChIP-PCR, DNA-array expression analysis, Motif-discovery, PSSM site search, PMID 24146625
- pntA (b1603), pyridine nucleotide transhydrogenase subunit alpha: site AAGTTAATTTAATGTTAAGTA at NC_000913.3:1678199-1678219, ChIP-chip, ChIP-PCR, DNA-array expression analysis, Motif-discovery, PSSM site search, PMID 24146625
- yfaL (b2233), putative autotransporter adhesin YfaL: site TTGTAAAGGCAGTGTTATTTA at NC_000913.3:2343473-2343493, ChIP-chip, ChIP-PCR, DNA-array expression analysis, Motif-discovery, PSSM site search, PMID 24146625
- yibG (b3596), tetratricopeptide-like domain-containing protein YibG: site TTGTAAATGTTATTTTTAGTA at NC_000913.3:3768383-3768403, ChIP-chip, ChIP-PCR, DNA-array expression analysis, Motif-discovery, PSSM site search, PMID 24146625
- xylE (b4031), D-xylose:H(+) symporter: site ACGTAAACGCATTGTAAAAAA at NC_000913.3:4242333-4242353, ChIP-chip, ChIP-PCR, DNA-array expression analysis, Motif-discovery, PSSM site search, PMID 24146625
- adiY (b4116), DNA-binding transcriptional activator AdiY: site ATGTTACGTAATTGTGTAAGT at NC_000913.3:4337486-4337506, ChIP-chip, ChIP-PCR, DNA-array expression analysis, Motif-discovery, PSSM site search, PMID 24146625
- ybiV (b0822), sugar phosphatase YbiV: site TTGTTATTACACTGTTACGGT at NC_000913.3:860055-860075, ChIP-chip, ChIP-PCR, DNA-array expression analysis, Motif-discovery, PSSM site search, PMID 24146625
- ycjM (b1309), glucosylglycerate phosphorylase: site ATGTAAATAAGGTGTGACAGA at NC_000913.3:1370044-1370064, ChIP-chip, ChIP-PCR, DNA-array expression analysis, Motif-discovery, PSSM site search, PMID 24146625
- amn (b1982), AMP nucleosidase: site ATGTCACAGAAATGTGAAACA at NC_000913.3:2054999-2055019, ChIP-chip, ChIP-PCR, DNA-array expression analysis, Motif-discovery, PSSM site search, PMID 24146625
- sbp (b3917), sulfate/thiosulfate ABC transporter periplasmic binding protein Sbp: site AGGTTAACCAAACATTAAAGA at NC_000913.3:4108767-4108787, ChIP-chip, ChIP-PCR, DNA-array expression analysis, Motif-discovery, PSSM site search, PMID 24146625

Regulon: ArcA regulon
Regulator gene: P0A9Q1, DNA-binding transcriptional dual regulator ArcA
